Mannitol
Mus musculus, Comparative Toxicogenomics Database, MeSH D008353

Mannitol results in decreased expression of mRNA:
- Acacb, Aida, Aire, Bbox1, Cables2, Ccdc127, Ccn3, Ctnna2, Cyp2j6, Defb7, Fam222a, Gal3st2, Gas2l2, Gpr19, Lsm6, Ndufa13, Ngp, Plcl2, Ppp1r10, Rbl1, Rbp2, Samd10, Sbsn, Sgsm3, Slc2a8, Stx8, Timd4, Usmg2, Wdr20, Zfp13, Zg16 (PMID 25270620)
- Fgf23 (PMID 37992803)

Mannitol results in increased expression of mRNA:
- Acly, Adamts18, Arhgap1, Arr3, Cbx1, Ckap5, D14Ertd16e, Dbh, Dctn2, Dgka, Fam107a, Elf2, Fam185a, Gpc6, Hprt1, Hrh2, Khdc3, Krtap11-1, Mta2, Mylk3, Naalad2, Nkg7, Pcp2, Plekho1, Pou1f1, Ppp4c, Rgl3, Triml1, Ulbp1, Zim1 (PMID 25270620)
- Hmox1 (PMID 11592956)
- Nfat5 (PMID 23867654)

Interactions in context:
- Mannitol inhibits the reaction [Lipopolysaccharides results in increased expression of IL6 protein] (PMID 23867654)
- Rotenone inhibits the reaction [Mannitol inhibits the reaction [Lipopolysaccharides results in increased expression of IL6 protein]] (PMID 23867654)
- Mannitol inhibits the reaction [Ascorbic Acid promotes the reaction [Quartz results in increased secretion of TNF protein]] (PMID 19298665)
- Mannitol inhibits the reaction [Quartz results in increased secretion of TNF protein] (PMID 19298665)

Effects on cell and tissue processes:
- Mannitol affects regulation of cell size, in Kidney Tubules, Proximal (PMID 3207731)
